Aqp1: innate immunity interactions
Curated in InnateDB. Organism: Mus musculus.

Complex of 3 interactors (transcriptional regulation; Aqp1 dna). chromatin immunoprecipitation assay, duct epithelial cell, collecting duct cell line, PMID 20639513